dithiopyr
Gallus gallus, Comparative Toxicogenomics Database, MeSH C071869

Interactions in context:
- dithiopyr inhibits the reaction [[6-fluorotestosterone co-treated with Norgestrel] binds to and results in increased activity of AR protein] (PMID 33049310)
- dithiopyr binds to and results in increased activity of ESR1 protein (PMID 33049310)
